Pathway figure: The RANK/RANKL/OPG pathway as a common regulator of bone and muscle cells
Paper: Muscle RANK is a key regulator of Ca2+ storage, SERCA activity, and function of fast-twitch skeletal muscles. Sébastien S. Dufresne, et al. Am J Physiol Cell Physiol. 2016 Apr 15;310(8):C663-C672. PMC4835920, Fig. 6

Caption: Schematic representation of the RANK/RANKL/OPG pathway as a common regulator of bone and muscle cells. In osteoclast, RANK/RANKL interaction regulates osteoclastogenesis and/or cell apoptosis through modulation of SERCA activity, Ca2+ oscillation, and Ca2+-calcineurin-nuclear factor of activated T cells (NFAT) and NF-κB pathways. Muscle cells also express RANK, and RANK/RANKL interaction is an important regulator of SERCA activity and Ca2+ storage in fast-twitch EDL muscles. These results highlight the importance of a common signaling pathway opening potentially new treatment for both skeletal muscle and bone.
